EC 2.7.7.B21: N-acetylglucosamine 1-phosphate thymidylyltransferase (BRENDA)
Reaction: dTTP + N-acetyl-alpha-D-glucosamine 1-phosphate = diphosphate + dTDP-N-acetyl-alpha-D-glucosamine
Class: Transferases > Transferring phosphorus-containing groups > Nucleotidyltransferases
Synonyms: ST0452

Protein:
- STK_04520 (Q975F9); Sulfurisphaera tokodaii, Sulfurisphaera tokodaii 7 [Zhang 2005]

Substrates and products:
- dTTP + N-acetyl-alpha-D-glucosamine 1-phosphate -> diphosphate + dTDP-N-acetyl-alpha-D-glucosamine (maximal velocity of the reverse reaction is 11.4fold of the maximal velocity of the forward reaction. The multifunctional enzyme also shows activity with UTP + alpha-D-glucose 1-phosphate (EC 2.7.7.9, UTP-glucose-1-phosphate uridylyltransferase), UTP + N-acetylglucosamine 1-phosphate (EC 2.7.7.23, UDP-N-acetylglucosamine diphosphorylase), dTTP + alpha-D-glucose 1-phosphate (EC 2.7.7.24, glucose-1-phosphate thymidylyltransferase), dCTP + alpha-D-glucose 1-phosphate (glucose-1-phosphate cytidylyltransferase), dGTP + alpha-D-glucose 1-phosphate (glucose-1-phosphate guanylyltransferase), dATP + alpha-D-glucose 1-phosphate (glucose-1-phosphate adenylyltransferase). No activity with: alpha-D-glucose 1-phosphate + dATP, alpha-D-glucose 1-phosphate + dCTP, alpha-D-glucose 1-phosphate + dGTP, UTP + alpha-D-mannose1-phosphate, UTP + alpha-D-galactose 1-phosphate, UTP + alpha-D-glucosamine 1-phosphate); Sulfurisphaera tokodaii [Zhang 2005]

Specific activity:
- 7.87 µmol/min/mg (pH 7.5, 80°C, substrates: dTTP + N-acetyl-alpha-D-glucosamine 1-phosphate); Sulfurisphaera tokodaii [Zhang 2005]

pH optimum:
- 7.5 (assay at); Sulfurisphaera tokodaii [Zhang 2005]

Temperature optimum:
- 80 °C (assay at); Sulfurisphaera tokodaii [Zhang 2005]

Cloning:
- expression in Escherichia coli, wild-type and truncated enzyme form lacking the 170-residues C-terminal domain; Sulfurisphaera tokodaii [Zhang 2005]

Names used:
- ST0452 (locus name); Sulfurisphaera tokodaii [Zhang 2005]

References:
[Zhang 2005] Zhang, Z.; Tsujimura, M.; Akutsu, J.; Sasaki, M.; Tajima, H.; Kawarabayasi, Y. Identification of an extremely thermostable enzyme with dual sugar-1-phosphate nucleotidylyltransferase activities from an acidothermophilic archaeon, Sulfolobus tokodaii strain 7 (2005), J. Biol. Chem., 280, 9698-9705.